Category: SS18
Organism: Homo sapiens
Source: CancerGeneCensus, translocation partner

Members (3):
SSX1, SSX2, SSX4